Emerging mechanisms and targeted therapy of ferroptosis in cancer
Emerging mechanisms and targeted therapy of ferroptosis in cancer. Haiyan Wang, et al. Mol Ther. 2021 Jul 7;29(7):2185-2208. PMC8261167, F2

Mechanisms by which lipid peroxidation and iron metabolism lead to ferroptosisFirst, AA/AdA is catalyzed by ACSL4, LPCAT3, and LOX to produce PE-AA-OOH/PE-AdA-OOH, inducing ferroptosis. Additionally, through a process mediated by the POR-CYP enzyme system, polyunsaturated (PUFA) phospholipids are converted to lipid peroxides to promote ferroptosis. The MVA pathway affects ferroptosis by regulating Sec-tRNA and CoQ10. Second, iron mediates ferroptosis. Transferrin (TF) binds to the transferrin receptor (TFR) and imports iron into the cell. Fe3+ is converted to Fe2+ by STEAP3 in endosomes, and then Fe2+ is released to the cytosol via DMT1. Free Fe2+ induces lipid ROS production by the Fenton reaction. Fe2+ is a cofactor of lipoxygenases (LOXs) that produces lipid ROS and induces redundant Fe2+ storage in ferritin. Ferroportin (Fpn) controls the intracellular iron concentration by transforming Fe2+ to extracellular iron. NCOA4 mediates the autophagic degradation of ferritin, increasing the Fe2+ content in the cellular iron pool. The p62/keap1/NRF2 pathway and glutaminolysis also participate in the regulation of ferroptosis. FSP1, GCH1, NRF2, and POR also control ferroptosis.

Possible Homo sapiens genes, matched automatically to the figure's text: GPX4, HMGCR, POR, GCH1, LOX, ADA, LPCAT3, KEAP1, NCOA4, ACSL4, IREB2, TF, HSPB1
